Organism: Homo sapiens

Regulation collected from pathway and interaction resources:
- [this gene product] ([this gene product]) activates [this gene product] [HINT, HPRD, HPRD-phos, InnateDB, Kinexus, PhosphoSite, SIGNOR, dbPTM, iPTMnet, phosphoELM; PMID 15673687, 19028587, 22662287, 24195762, 24219778, 27994735, 28032464, 28082036, 28724631, 31497954, 33114206, 33683117, 34543009, 34563964, 34600239, 8702477]
- GAS6 (Growth arrest-specific protein 6) activates [this gene product] [CellChatDB, CellPhoneDB, CellTalkDB, EMBRACE, Fantom5, Guide2Pharma, HINT, HPMR, HPRD, ICELLNET, InnateDB, KEGG, Ramilowski2015, SIGNOR, STRING, SignaLink3, Wang, connectomeDB2020, iTALK, scConnect; PMID 27801848, 9160883, 8939948, 894, 23331499]
- PROS1 (Vitamin K-dependent protein S) acts on [this gene product] [CellChatDB, CellTalkDB, ICELLNET, KEGG, connectomeDB2020; PMID 34631419, 25624460, 25568918, 25074926]
- PMCH (Pro-MCH) acts on [this gene product] [CellChatDB, Cellinker; PMID 30501104]
- TNK2 (Activated CDC42 kinase 1) acts on [this gene product] [HPRD, PhosphoPoint; PMID 16288044]
- TUB (Tubby protein homolog) acts on [this gene product] [CellChatDB; PMID 20978475]
- TULP1 (Tubby-related protein 1) acts on [this gene product] [CellChatDB; PMID 20978474]
- ZP3 (Zona pellucida sperm-binding protein 3) acts on [this gene product] [EMBRACE, Fantom5, HPMR, Ramilowski2015, connectomeDB2020, iTALK; PMID 7541556]
- Signalling regulators without a cited paper, each inhibits [this gene product]: ADAM10, FRK [KEGG]
- Signalling regulators without a cited paper, each acts on [this gene product]: LGALS3 [CellPhoneDB]
- AR (Androgen receptor) regulates transcription of [this gene product] [HTRIdb; PMID 20610535]
- hsa-miR-126 targets the mRNA of [this gene product] [miRTarBase; PMID 22170610]
- hsa-miR-335 targets the mRNA of [this gene product] [miRTarBase; PMID 18185580]
- Phosphorylation at Tyr749 by [this gene product] [HPRD, KEA, PhosphoSite, SIGNOR, phosphoELM; PMID 8702477]
- Phosphorylation at Tyr753 by [this gene product] [HPRD, KEA, PhosphoSite, SIGNOR, phosphoELM; PMID 8702477]
- Phosphorylation at Tyr754 by [this gene product] [HPRD, KEA, PhosphoSite, SIGNOR, phosphoELM; PMID 8702477]
- Binding partners, no direction known: PPARG [KEGG]

Intercellular roles and location: adhesion, cell adhesion, cell surface, extracellular, intracellular, matrix adhesion, plasma membrane, plasma membrane transmembrane, receptor, transmembrane, transmembrane predicted
SignaLink pathways: Receptor tyrosine kinase

Target: MERTK
Identifier: Q12866
Protein name: Tyrosine-protein kinase Mer